Curated chemical-gene interactions, Comparative Toxicogenomics Database
Organism: Rattus norvegicus

Effects on cell and tissue processes:
- the compound affects regulation of heart rate, in Heart (PMID 12542896)

Compound: cyclo(tryptophyl-prolyl) (MeSH C118539)
